MNXR163944: tRNA-5-methyluridine(54) 2-sulfurtransferase

Reaction: a thiocarboxylated [TtuB sulfur-carrier protein] (MNXM1089849) + ATP (MNXM3) + a 5-methyluracil54 in tRNA (MNXM728423) + H2O (WATER) = a TtuB sulfur-carrier protein (MNXM1089852) + a 5-methyl-2-thiouracil54 in tRNA (MNXM1101093) + diphosphate (MNXM11) + AMP (MNXM728294)
Not balanced or not checked.
Compounds:
- a thiocarboxylated [TtuB sulfur-carrier protein] (MNXM1089849; metacycM:Thiocarboxylated-TtuB), C4H7N2O2S*, charge 0, SMILES [*]NCC(=O)NCC(=O)S
- ATP (MNXM3; chebi:30616), C10H12N5O13P3, charge -4, SMILES NC1=NC=NC2=C1N=CN2[C@@H]1O[C@H](COP(=O)([O-])OP(=O)([O-])OP(=O)([O-])[O-])[C@@H](O)[C@H]1O
- a 5-methyluracil54 in tRNA (MNXM728423; metacycM:tRNA-containing-5Me-uridine54), C10H12N2O12P2*2, charge -2, SMILES [*]OP(=O)([O-])OC[C@H]1O[C@@H](N2C=C(C)C(=O)NC2=O)[C@H](O)[C@@H]1OP(=O)([O-])O[*]
- H2O (WATER; mnx:WATER), H2O, charge 0, SMILES [H]O[H]
- a TtuB sulfur-carrier protein (MNXM1089852; metacycM:TtuB-Sulfur-carrier-proteins), C4H6N2O3*, charge -1, SMILES [*]NCC(=O)NCC(=O)[O-]
- a 5-methyl-2-thiouracil54 in tRNA (MNXM1101093; metacycM:5-Methyl-2-thiouracil54-in-tRNA), C10H12N2O11P2S*2, charge -2, SMILES [*]OP(=O)([O-])OC[C@H]1O[C@@H](N2C=C(C)C(=O)NC2=S)[C@H](O)[C@@H]1OP(=O)([O-])O[*]
- diphosphate (MNXM11; chebi:33019), HO7P2, charge -3, SMILES [H]OP(=O)([O-])OP(=O)([O-])[O-]
- AMP (MNXM728294; chebi:456215), C10H12N5O7P, charge -2, SMILES NC1=NC=NC2=C1N=CN2[C@@H]1O[C@H](COP(=O)([O-])[O-])[C@@H](O)[C@H]1O
EC numbers: 2.8.1.15 (tRNA-5-methyluridine(54) 2-sulfurtransferase)

The same reaction in each source database:
- MetaCyc RXN-18457: ATP + a thiocarboxylated [TtuB sulfur-carrier protein] + a 5-methyluracil54 in tRNA + H2O => AMP + diphosphate + a TtuB sulfur-carrier protein + a 5-methyl-2-thiouracil54 in tRNA + 2 H+
